Casjensviridae exonuclease
KEGG ortholog K27368

[Functional classification]
KEGG Orthology (KO) > Not Included in Pathway or Brite > Unclassified: genetic information processing > Viral proteins
